Relations of Homo sapiens RCN3 in Comparative Toxicogenomics Database, through Pathway Commons
Gene-to-gene relations here were derived automatically, often by joining two papers through a shared chemical. They need not mean that one gene acts on the other.

RCN3 has its expression controlled by NOG [PMID 27188386]; TGFB1 [PMID 30165855].
RCN3 is affected by 17beta-estradiol [PMID 30165855]; 4,4'-sulfonyldiphenol [PMID 34186270]; Arsenic Trioxide [PMID 25258189]; Bisphenol B [PMID 34186270]; Cuprizon [PMID 34122009]; N(alpha)-methyl-L-tryptophan [PMID 31054353]; acrylamide [PMID 32763439]; aflatoxin B1 [PMID 30157460, 32234424]; aldehyde [PMID 25014914]; amiodarone [PMID 19774075]; aristolochic acid A [PMID 33212167]; atrazine [PMID 22378314]; benzo[a]pyrene [PMID 27901495, 32234424]; benzo[e]pyrene [PMID 30157460]; bisphenol A [PMID 34186270]; butanal [PMID 26079696]; cannabidiol [PMID 34122009]; diallyl disulfide [PMID 36758788]; dorsomorphin [PMID 27188386]; entinostat [PMID 27188386]; ivermectin [PMID 32959892]; methapyrilene [PMID 30157460]; niclosamide [PMID 36318118]; ozone [PMID 35430440]; paracetamol [PMID 29067470, 33387578].
RCN3 is affected by pentanal [PMID 26079696]; propanal [PMID 26079696]; silicon dioxide [PMID 25895662]; tert-butyl hydroperoxide [PMID 15336504]; tris(2-butoxyethyl) phosphate [PMID 29024780]; valproic acid [PMID 23179753, 25979313, 26272509, 27188386, 28001369, 29154799].